EC 1.14.13.1: salicylate 1-monooxygenase (BRENDA) (part 2 of 3)

Cofactors:
- FAD; Pseudomonas putida, Pseudomonas sp., Alcaligenes sp., Pseudomonas fluorescens, Fusarium graminearum, Trichophyton rubrum, Solanum lycopersicum [Balashova 2001, Zhao 2005, Deveryshetty 2010, Puntus 2015, Uemura 2016, Fang 2016, Hao 2019, Santos 2018, Zhou 2021]
- FAD (0.9 molecules of FAD bound to one molecule of enzyme); Pseudomonas sp. [Katagiri 2005]
- FAD (1 mol of FAD loosly bound to 1 mol of enzyme, MW 57000); Pseudomonas sp. [Yamamoto 1965]
- FAD (13C-NMR, 15N-NMR and 31P-NMR investigation of interaction between FAD and the apoprotein); Pseudomonas putida [Vervoort 1991]
- FAD (2 FAD per enzyme molecule, 2 subunits, total MW 91000); Pseudomonas sp. [Kamin 1978]
- FAD (SALH is a typical flavin adenine dinucleotide (FAD)-dependent monooxygenase. The enzyme reaction proceeds via a C4a-hydorperoxyflavin intermediate); Pseudomonas putida [Wang 2018]
- FAD (enzyme with dimeric structure binds 1 FAD per monomer); Burkholderia cepacia [Wang 1984]
- FAD (flavoprotein); Pseudomonas putida, Pseudomonas sp., Burkholderia cepacia, Cutaneotrichosporon cutaneum [Suzuki 1969, Takemori 1969, Yamamoto 1965, Kamin 1978, White-Stevens 1972, Vervoort 1991, You 1990, Wang 1984, Sze 1984]
- FAD (nature of flavin binding); Burkholderia cepacia [Wang 1984]
- FAD (required); Aspergillus niger [Lubbers 2021]
- FAD (required, binding structure analysis. The rearrangement of FAD between the out and in positions is required in the catalytic mechanism comprised of reductive and oxidative reactions, which are shared among NahG and other flavin-dependent monooxygenases); Pseudomonas putida [Costa 2019]
- FAD (required, contribution of individual pieces of the FAD cofactor to the observed enzymatic activity for turnover of the whole cofactor. Comparison of the kinetic parameters and products for the NahG-catalyzed reactions of FMN and riboflavin cofactor fragments reveal that the adenosine monophosphate (AMP) and ribitol phosphate pieces of FAD act to anchor the flavin to the enzyme and to direct the partitioning of the C(4a)-hydroperoxyflavin reaction intermediate towards hydroxylation of salicylate. The addition of AMP or ribitol phosphate pieces to solutions of the truncated flavins results in a partial restoration of the enzymatic activity lost upon truncation of FAD, and the pieces direct the reaction of the C(4a)-hydroperoxyflavin intermediate towards hydroxylation of salicylate); Pseudomonas putida [Pereira 2022]
- FAD (the FAD-site of the enzyme is involved in the biotransformation of 2,4,6,8,10,12-hexanitro-2,4,6,8,10,12-hexaazaisowurzitane); Pseudomonas sp. [Bhushan 2004]
- NAD+; Pseudomonas putida [Costa 2019]
- NADH; Pseudomonas putida, Pseudomonas sp., Burkholderia cepacia, Cutaneotrichosporon cutaneum, Pseudomonas reinekei, Fusarium sp., Lotus japonicus, Medicago truncatula, Alcaligenes sp., Pseudomonas fluorescens, Trichophyton rubrum, Candidatus Liberibacter asiaticus, Epichloe festucae, Aspergillus niger, Fusarium graminearum, Solanum lycopersicum [Suzuki 1969, Takemori 1969, Yamamoto 1965, Kamin 1978, Suzuki 1991a, Suzuki 1991b, Takemori 1974, Takemori 1972, White-Stevens 1972, Suzuki 1981, Vervoort 1991, You 1981, You 1990, Suzuki 1990, Wang 1984, Balashova 2001, Sze 1984, Nikodem 2003, Bhushan 2004, Dodge 2005, Katagiri 2005, Zhao 2005, Stacey 2006, Camara 2007, Huang 2010]
- NADH; further papers [Deveryshetty 2010, Puntus 2015, Uemura 2016, Fang 2016, Cui 2007b, Santos 2017, Li 2017, Ambrose 2015, Cui 2008b, Lubbers 2021, Pereira 2022, Hao 2019, Costa 2019, Santos 2018, Zhou 2021, Wang 2018]
- NADPH; Pseudomonas sp., Alcaligenes sp. [Kamin 1978, Huang 2010, Deveryshetty 2010]
- NADPH (1% of the activity with NADH); Pseudomonas putida [Suzuki 1969]
- NADPH (50% of the activity with NADH); Pseudomonas putida [Balashova 2001]
- NADPH (60% of the activity with NADH); Cutaneotrichosporon cutaneum [Sze 1984]

Metals and ions:
- no metal ion requirement; Cutaneotrichosporon cutaneum [Sze 1984]
- Iron (three-component Fe-S protein complex: the oxygenase component, designated PhnII, exhibits an alpha3beta3 heterohexameric structure and contains one Rieske-type [2Fe-2S] cluster and one mononuclear iron per alpha subunit); Sphingomonas sp. [Jouanneau 2007]
- NaCl (activates at an ionic strength of 0.222); Pseudomonas putida [Costa 2019]

Activators (+):
- not activated by FMN and riboflavin; Pseudomonas fluorescens, Pseudomonas putida [Puntus 2015]
- flavin 1,N6-ethenoadenine dinucleotide (weaker binding to the apoenzyme than FAD); Burkholderia cepacia [Wang 1984]

Inhibitors (-):
- chemical modification of one arginine residue with glyoxal causes the enzyme to act as dehydrogenase, but not as oxygenase; Pseudomonas putida [Suzuki 1990]
- 1,10-phenanthroline; Pseudomonas sp. [Yamamoto 1965]
- 1-hydroxy-2-naphthoate (strong competitive inhibition of salicylate hydroxylation); Sphingomonas sp. [Jouanneau 2007]
- ascorbic acid (slight); Pseudomonas sp. [Yamamoto 1965]
- benzoate (competitive inhibitor); Pseudomonas sp. [White-Stevens 1972]
- Br-; Pseudomonas sp. [White-Stevens 1972]
- Cl-; Pseudomonas sp., Cutaneotrichosporon cutaneum [Kamin 1978, White-Stevens 1972, Sze 1984]
- CuSO4; Pseudomonas sp. [Yamamoto 1965]
- F-; Pseudomonas sp. [Kamin 1978, White-Stevens 1972]
- I-; Pseudomonas sp. [Kamin 1978, White-Stevens 1972]
- Na2MoO4 (slight); Pseudomonas sp. [Yamamoto 1965]
- NO3-; Pseudomonas sp. [White-Stevens 1972]
- O2 (inhibits biotransformation of 2,4,6,8,10,12-hexanitro-2,4,6,8,10,12-hexaazaisowurzitane); Pseudomonas sp. [Bhushan 2004]
- p-chloromercuribenzoate; Pseudomonas sp. [Yamamoto 1965, White-Stevens 1972]
- SCN-; Pseudomonas sp. [Kamin 1978, White-Stevens 1972]
- Trinitrobenzenesulfonic acid (irreversible inactivation, modification of a lysine residue results in loss of NADH-dehydrogenase activity suggesting its role in the NADH-binding site of the enzyme); Pseudomonas putida [Suzuki 1995]

Ki:
- 0.00068 mM for 1-hydroxy-2-naphthoate (30°C, pH 7.0); Sphingomonas sp. [Jouanneau 2007]
- 3.1 mM for benzoate; Pseudomonas sp. [White-Stevens 1972]
- 60 mM for Cl-; Pseudomonas sp. [Kamin 1978, White-Stevens 1972]

KM:
- FAD, salicylate and NADH, comparison of wild-type, recombinant and mutant enzyme; Pseudomonas putida [Suzuki 2000]
- kinetic analysis, rate-limiting steps, detailed overview; Pseudomonas putida [Costa 2019]
- the kinetic profile of ShyA, obtained while only varying the salicylic acid concentration at a constant 1 mM concentration of the second substrate (NADH), does not follow Michaelis-Menten kinetics. ShyA reveals a sigmoidal curve. This may be caused by inhibition or inactivation due to low salicylate concentrations and relatively high NADH concentrations; Aspergillus niger [Lubbers 2021]
- 0.0005 mM for salicylate (enzyme form NahG); Pseudomonas sp. [Zhao 2005]
- 0.0006 mM for 5-chlorosalicylate (pH not specified in the publication, 25°C); Pseudomonas reinekei [Camara 2007]
- 0.0011 mM for salicylate (30°C, pH 7.0); Sphingomonas sp. [Jouanneau 2007]
- 0.0013 mM for salicylate (at pH 7.5, temperature not specified in the publication); Pseudomonas fluorescens [Puntus 2015]
- 0.0016 mM for salicylate (cosubstrate NADH); Pseudomonas putida [Suzuki 1991b]
- 0.0016 mM for salicylate (native enzyme); Pseudomonas putida [Suzuki 1995]
- 0.0016 mM for salicylate (pH 8.0, 37°C); Pseudomonas sp. [Huang 2010]
- 0.0018 mM for salicylate (modified enzyme); Pseudomonas putida [Suzuki 1995]
- 0.0019 mM for salicylate; Pseudomonas sp. [Yamamoto 1965]
- 0.0024 mM for 5-Methylsalicylate (pH not specified in the publication, 25°C); Pseudomonas reinekei [Camara 2007]
- 0.0026 mM for NADH; Pseudomonas sp. [Yamamoto 1965]
- 0.0027 mM for salicylate; Pseudomonas sp. [White-Stevens 1972]
- 0.0027 mM for salicylate (cosubstrate NADH); Pseudomonas sp. [Kamin 1978]
- 0.0028 mM for 4-chlorosalicylate (pH not specified in the publication, 25°C); Pseudomonas reinekei [Camara 2007]
- 0.0031 mM for salicylate (at pH 7.5, temperature not specified in the publication); Pseudomonas putida [Puntus 2015]
- 0.0037 mM for NADH (native enzyme); Pseudomonas putida [Suzuki 1995]
- 0.0038 mM for 3-chlorosalicylate (pH not specified in the publication, 25°C); Pseudomonas reinekei [Camara 2007]
- 0.004 mM for 1-hydroxy-2-naphthoate; Pseudomonas putida [Balashova 2001]
- 0.0042 mM for 4-(3-benzothiazol-2-yl-4-cyano-2-oxo-2H-chromen-7-yloxymethyl)-2-hydroxy-benzoic acid (pH 8.0, 37°C); Pseudomonas sp. [Huang 2010]
- 0.00494 mM for salicylate (enzyme form NahU); Pseudomonas sp. [Zhao 2005]
- 0.0091 mM for salicylate (recombinant enzyme, pH and temperature not specified in the publication); Solanum lycopersicum [Zhou 2021]
- 0.0096 mM for salicylate (pH not specified in the publication, 25°C); Pseudomonas reinekei [Camara 2007]
- 0.011 mM for 2,6-dihydroxybenzoate; Pseudomonas sp. [White-Stevens 1972]
- 0.011 mM for 2,6-dihydroxybenzoate (cosubstrate NADH); Pseudomonas sp. [Kamin 1978]
- 0.0127 mM for 3-methylsalicylate (pH not specified in the publication, 25°C); Pseudomonas reinekei [Camara 2007]
- 0.015 mM for p-Aminosalicylate; Pseudomonas sp. [White-Stevens 1972]
- 0.015 mM for p-Aminosalicylate (cosubstrate NADH); Pseudomonas sp. [Kamin 1978]
- 0.0158 mM for 4-methylsalicylate (pH not specified in the publication, 25°C); Pseudomonas reinekei [Camara 2007]
- 0.0158 mM for NADH (pH not specified in the publication, 25°C); Pseudomonas reinekei [Camara 2007]
- 0.0167 mM for NADH; Pseudomonas sp. [White-Stevens 1972]
- 0.017 mM for NADH; Pseudomonas sp. [White-Stevens 1972]
- 0.017 mM for NADH (cosubstrate salicylate); Pseudomonas sp. [Kamin 1978]
- 0.02326 mM for NADH (enzyme form NahG); Pseudomonas sp. [Zhao 2005]
- 0.028 mM for 2,3-Dihydroxybenzoate; Pseudomonas sp. [White-Stevens 1972]
- 0.028 mM for 2,3-Dihydroxybenzoate (cosubstrate NADH); Pseudomonas sp. [Kamin 1978]
- 0.028 mM for anthranilate (30°C, pH 7.0); Sphingomonas sp. [Jouanneau 2007]
- 0.034 mM for o-Nitrophenol; Pseudomonas putida [Suzuki 1991b]
- 0.034 mM for o-Nitrophenol (cosubstrate NADH); Pseudomonas sp. [Kamin 1978]
- 0.044 mM for NADH (cosubstrate p-aminosalicylate); Pseudomonas sp. [Kamin 1978]
- 0.049 mM for NADH (modified enzyme); Pseudomonas putida [Suzuki 1995]
- 0.065 mM for 2,5-Dihydroxybenzoate; Pseudomonas sp. [White-Stevens 1972]
- 0.065 mM for 2,5-Dihydroxybenzoate (cosubstrate NADH); Pseudomonas sp. [Kamin 1978]
- 0.07974 mM for NADH (enzyme form NahU); Pseudomonas sp. [Zhao 2005]
- 0.087 mM for Salicylaldehyde; Pseudomonas putida [Suzuki 1981]
- 0.091 mM for NADH (cosubstrate 2,3-dihydroxybenzoate); Pseudomonas sp. [Kamin 1978]
- 0.1 mM for NADPH (cosubstrate salicylate); Pseudomonas sp. [Kamin 1978]
- 0.1 mM for NADPH (cosubstrates O2 and salicylate); Pseudomonas putida [Suzuki 1991b]
- 0.118 mM for NADH (cosubstrate salicylaldehyde); Pseudomonas putida [Suzuki 1981]
- 0.13 mM for O2 (cosubstrate o-nitrophenol); Pseudomonas putida [Suzuki 1991b]
- 0.1388 mM for salicylate (pH 6.0, 45°C, recombinant enzyme); Aspergillus niger [Lubbers 2021]
- 0.14 mM for NADH (cosubstrate 2,4-dihydroxybenzoate); Pseudomonas sp. [Kamin 1978]
- 0.143 mM for 2,4-dihydroxybenzoat (cosubstrate NADH); Pseudomonas sp. [Kamin 1978]
- 0.196 mM for O2 (cosubstrates salicylate and NADH); Pseudomonas putida [Suzuki 1981]
- 0.23 mM for NADH (cosubstrate 2,5-dihydroxybenzoate or 2,6-dihydroxybenzoate); Pseudomonas sp. [Kamin 1978]

kcat:
- 0.00075 s-1 for 4-(3-benzothiazol-2-yl-4-cyano-2-oxo-2H-chromen-7-yloxymethyl)-2-hydroxy-benzoic acid (pH 8.0, 37°C); Pseudomonas sp. [Huang 2010]
- 0.0783 s-1 for salicylate (recombinant enzyme, pH and temperature not specified in the publication); Solanum lycopersicum [Zhou 2021]
- 1.3 s-1 for 3-chlorosalicylate (pH not specified in the publication, 25°C); Pseudomonas reinekei [Camara 2007]
- 1.6 s-1 for 5-chlorosalicylate (pH not specified in the publication, 25°C); Pseudomonas reinekei [Camara 2007]
- 2.2 s-1 for 3-methylsalicylate (pH not specified in the publication, 25°C); Pseudomonas reinekei [Camara 2007]
- 2.9 s-1 for 4-chlorosalicylate (pH not specified in the publication, 25°C); Pseudomonas reinekei [Camara 2007]
- 4.6 s-1 for salicylate (pH not specified in the publication, 25°C); Pseudomonas reinekei [Camara 2007]
- 5.4 s-1 for NADH (pH not specified in the publication, 25°C); Pseudomonas reinekei [Camara 2007]
- 6.4 s-1 for 4-methylsalicylate (pH not specified in the publication, 25°C); Pseudomonas reinekei [Camara 2007]
- 7.8 s-1 for 5-Methylsalicylate (pH not specified in the publication, 25°C); Pseudomonas reinekei [Camara 2007]

kcat/KM:
- 1000 mM-1 s-1 for 4-chlorosalicylate (pH not specified in the publication, 25°C); Pseudomonas reinekei [Camara 2007]
- 100000 mM-1 s-1 for salicylate (above, recombinant holoenzyme, pH 8.5, 25°C); Pseudomonas putida [Costa 2019]
- 170 mM-1 s-1 for 3-methylsalicylate (pH not specified in the publication, 25°C); Pseudomonas reinekei [Camara 2007]
- 2700 mM-1 s-1 for 5-chlorosalicylate (pH not specified in the publication, 25°C); Pseudomonas reinekei [Camara 2007]
- 3300 mM-1 s-1 for 5-Methylsalicylate (pH not specified in the publication, 25°C); Pseudomonas reinekei [Camara 2007]
- 340 mM-1 s-1 for 3-chlorosalicylate (pH not specified in the publication, 25°C); Pseudomonas reinekei [Camara 2007]
- 340 mM-1 s-1 for NADH (pH not specified in the publication, 25°C); Pseudomonas reinekei [Camara 2007]
- 410 mM-1 s-1 for 4-methylsalicylate (pH not specified in the publication, 25°C); Pseudomonas reinekei [Camara 2007]
- 480 mM-1 s-1 for salicylate (pH not specified in the publication, 25°C); Pseudomonas reinekei [Camara 2007]
- 8.6 mM-1 s-1 for salicylate (recombinant enzyme, pH and temperature not specified in the publication); Solanum lycopersicum [Zhou 2021]

Specific activity:
- after 19fold purification, the enzyme shows a specific activity of 12.34 units/mg; Pseudomonas putida [Fang 2016]
- no activity of enzyme form NahU when using 3,5-dinitrosalicylate as substrate; Pseudomonas sp. [Zhao 2005]
- 0.000256 µmol/min/mg (biotransformation of 2,4,6,8,10,12-hexanitro-2,4,6,8,10,12-hexaazaisowurzitane); Pseudomonas sp. [Bhushan 2004]
- 0.0017 µmol/min/mg (salicylate-grown cells, pH 7.5, 30°C); Alcaligenes sp. [Deveryshetty 2010]
- 0.0127 µmol/min/mg (phenanthrene-grown cells, pH 7.5, 30°C); Alcaligenes sp. [Deveryshetty 2010]
- 0.58 µmol/min/mg (reaction with salicylate); Pseudomonas sp. [Bhushan 2004]
- 0.63 µmol/min/mg (after 45fold purification, at pH 7.5, temperature not specified in the publication); Pseudomonas putida [Puntus 2015]
- 1.27 µmol/min/mg (enzyme form NahG, using 3,5-dinitrosalicylate as substrate, at 20°C); Pseudomonas sp. [Zhao 2005]
- 1.53 µmol/min/mg (enzyme form NahU, using sulfosalicylate as substrate, at 20°C); Pseudomonas sp. [Zhao 2005]
- 10.57 µmol/min/mg; Pseudomonas sp. [Kamin 1978, White-Stevens 1972]
- 10.59 µmol/min/mg (enzyme form NahU, using 3-methylsalicylate as substrate, at 20°C); Pseudomonas sp. [Zhao 2005]
- 120 µmol/min/mg (purified enzyme from 5-chlorosalicylate-grown cells, pH not specified in the publication, 25°C, substrate 3-chlorosalicylate); Pseudomonas reinekei [Nikodem 2003]
- 120 µmol/min/mg (purified enzyme from salicylate-grown cells, pH not specified in the publication, 25°C, substrate salicylate); Pseudomonas reinekei [Nikodem 2003, Camara 2007]
- 13.5 µmol/min/mg; Pseudomonas sp. [Yamamoto 1965]
- 18.79 µmol/min/mg (enzyme form NahU, using 5-methylsalicylate as substrate, at 20°C); Pseudomonas sp. [Zhao 2005]
- 190 µmol/min/mg (purified enzyme from 5-chlorosalicylate-grown cells, pH not specified in the publication, 25°C, substrate 5-chlorosalicylate); Pseudomonas reinekei [Nikodem 2003]
- 23.44 µmol/min/mg (enzyme form NahU, using salicylate as substrate, at 20°C); Pseudomonas sp. [Zhao 2005]
- 240 µmol/min/mg (purified enzyme from 5-chlorosalicylate-grown cells, pH not specified in the publication, 25°C, substrate 4-chlorosalicylate); Pseudomonas reinekei [Nikodem 2003]
- 25.64 µmol/min/mg (enzyme form NahU, using aspirin as substrate, at 20°C); Pseudomonas sp. [Zhao 2005]
- 3.17 µmol/min/mg (enzyme form NahG, using salicylate as substrate, at 20°C); Pseudomonas sp. [Zhao 2005]
- 3.63 µmol/min/mg (enzyme form NahG, using 5-chlorosalicylate as substrate, at 20°C); Pseudomonas sp. [Zhao 2005]
- 3.91 µmol/min/mg (enzyme form NahG, using 5-methylsalicylate as substrate, at 20°C); Pseudomonas sp. [Zhao 2005]
- 37 µmol/min/mg; Cutaneotrichosporon cutaneum [Sze 1984]
- 4.04 µmol/min/mg (enzyme form NahG, using 3-methylsalicylate as substrate, at 20°C); Pseudomonas sp. [Zhao 2005]
- 4.12 µmol/min/mg (enzyme form NahG, using aspirin as substrate, at 20°C); Pseudomonas sp. [Zhao 2005]
- 4.24 µmol/min/mg (enzyme form NahG, using sulfosalicylate as substrate, at 20°C); Pseudomonas sp. [Zhao 2005]
- 460 µmol/min/mg (purified enzyme from 5-chlorosalicylate-grown cells, pH not specified in the publication, 25°C, substrate salicylate); Pseudomonas reinekei [Nikodem 2003]
- 5 µmol/min/mg; Pseudomonas putida [Balashova 2001]
- 5.25 µmol/min/mg (enzyme form NahU, using 5-chlorosalicylate as substrate, at 20°C); Pseudomonas sp. [Zhao 2005]
- 7.55 µmol/min/mg (after 69fold purification, at pH 7.5, temperature not specified in the publication); Pseudomonas fluorescens [Puntus 2015]
- 85 µmol/min/mg (purified enzyme from 4-methylsalicylate-grown cells, pH not specified in the publication, 25°C, substrate salicylate); Pseudomonas reinekei [Camara 2007]
- 90 µmol/min/mg (purified enzyme from 5-methylsalicylate-grown cells, pH not specified in the publication, 25°C, substrate salicylate); Pseudomonas reinekei [Camara 2007]

Function:
- struccture-function relationship and reaction mechansim analysis, overview. Hammett plots for Km and kcat using substituted salicylates indicate changes in rate-limiting step. Electron-donating groups favor the hydroxylation of salicylate by a peroxyflavin to yield a Wheland-like intermediate, whereas the decarboxylation of this intermediate is faster for electron-withdrawing groups; Pseudomonas putida [Costa 2019]
- structure-function relationship and analysis using combined quantum mechanical/molecular mechanical (QM/MM) calculations, overview; Pseudomonas putida [Wang 2018]
- evolution (phylogenetic analysis and tree, salicylate hydroxylase homologue FgShy1 is most closely related to NahG from Pseudomonas putida and Shy1 from Ustilago maydis); Fusarium graminearum [Hao 2019]
- evolution (phylogenetic analysis and tree, salicylate hydroxylase homologue FgShyC is unique to the North American population 2 (NA2), FgShyC is present only in NA2 strains); Fusarium graminearum [Hao 2019]
- evolution (the NahG homologue from tomato (SlSA1H) belongs to the FAD/NAD(P)-binding oxidoreductase family and is capable of catalyzing the oxidative decarboxylation (i.e. 1-hydroxylation) of SA to catechol both in vitro and in planta. Phylogenetic tree, overview); Solanum lycopersicum [Zhou 2021]
- evolution (the enzyme reaction links the upper and lower pathways of naphthalene degradation by soil pseudomonads, a bacterial genus encompassing many species that can use naphthalene or salicylate as sole carbon sources. NahG hydroxylates and decarboxylates the substrate at the same aromatic carbon atom (ipso substitution), an exquisite feature that is remarkable from a synthetic perspective. NahG is one of the few examples of a flavin enzyme that catalyzes an ortho hydroxylation relative to the substrate's phenol group, which is usually required for efficient catalysis. Other monooxygenases exhibit different regioselectivities. Enzyme structure comparisons, overview. The aromatic residues F85,W87, F230, F243, and W293 are positioned on the antiparallel beta-sheet opposite from the FAD isoalloxazine ring and likely form a hydrophobic environment facing the salicylate. In addition, a number of nonpolar amino acid residues, including A190, M194, M219, L221, L228, and V241, also compose the substrate-binding pocket, whereas the charged residues D224, H226, R247, H322, E381, and R383 are distinctly grouped near the active site, laterally positioned on the re-side of the isoalloxazine and leading to the solvent-accessible protein surface); Pseudomonas putida [Costa 2019]
- malfunction (a mutant strain with multiple copies of salA exhibits elevated expression of salA and increased terbinafine resistance); Trichophyton rubrum [Santos 2018]
- malfunction (deletion of shyA, dhbA, and crcA in Aspergillus niger results in reduced growth on salicylic acid, 2,3-dihydroxybenzoic acid, and catechol, respectively, confirming their in vivo roles); Aspergillus niger [Lubbers 2021]
- metabolism (in the filamentous fungus Aspergillus niger, two salicylic acid metabolic pathways have been suggested. The first pathway converts salicylic acid to catechol by a salicylate hydroxylase (ShyA). In the second pathway, salicylic acid is 3-hydroxylated to 2,3-dihydroxybenzoic acid, followed by decarboxylation to catechol by 2,3-dihydroxybenzoate decarboxylase (DhbA). ShyA, DhbA, and CrcA are involved in the fungal salicylic acid pathway, overview. The recombinant ShyA and CrcA together can efficiently convert salicylic acid into cis,cis-muconic acid through catechol as an intermediate. NRRL3_43 is suggested to be a salicylic acid hydroxylase-like enzyme); Aspergillus niger [Lubbers 2021]
- metabolism (naphthalene degradation); Pseudomonas stutzeri [Lanfranconi 2009]
- metabolism (salicylate 1-hydroxylase is not clustered with the meta cleavage pathway); Pseudomonas reinekei [Camara 2007]
- metabolism (salicylate hydroxylase (NahG) is a flavin-dependent monooxygenase that catalyzes the decarboxylative hydroxylation of salicylate into catechol in the naphthalene degradation pathway in Pseudomonas putida strain G7 with stoichiometric consumption of NADH and O2. This reaction links the upper and lower pathways of naphthalene degradation by soil pseudomonads, a bacterial genus encompassing many species that can use naphthalene or salicylate as sole carbon sources); Pseudomonas putida [Costa 2019]
- metabolism (strain MT1 is capable of degrading 4- and 5-chlorosalicylates via 4-chlorocatechol, 3-chloromuconate, and maleylacetate by the chlorocatechol pathway, overview); Pseudomonas reinekei [Nikodem 2003]
- physiological function (FgShy1 is not essential for the growth of Fusarium graminearum on agar medium with SA, suggesting additional enzymes or other SA degradation pathways exist); Fusarium graminearum [Hao 2019]
- physiological function (enzyme activity is needed for growth on plates with salicylic acid as a sole carbon source. Enzyme does not contribute significantly to virulence in a seedling infection assay); Ustilago maydis [Rabe 2013]
- physiological function (expression of enzyme gene in Arabidopsis thaliana, with chloroplast targeting sequence. Plants expressing NahG gene in the chloroplasts are unable to accumulate salicylic acid induced after pathogen or UV exposure. The decreased levels in chloroplast-targeted NahG are in the same range as those observed in transgenic plants expressing NahG in the cytosol. Data infer that salicylic acid is initially located in the chloroplasts); Arabidopsis thaliana [Fragniere 2011]
- physiological function (in plants, salicylate (SA) is best known as an important phytohormone involved in the activation of defense response against a wide range of biotic and abiotic stresses. Besides its role in immune responses, SA also plays crucial roles in plant growth and developmental processes such as photosynthesis, flowering, and senescence. Because of its chemical reactivity, lipophilicity, and phytotoxicity, most of the SA synthesized in plants is further modified into different derivatives to fine-tune its storage, function, and/or mobility. These modifications include glycosylation, methylation, sulfonation, amino acid conjugation, and hydroxylation. Enzyme SlSA1H may play an important role in the homeostasis of SA in vivo); Solanum lycopersicum [Zhou 2021]
- physiological function (salicylate hydroxylase (NahG) is a flavin-dependent monooxygenase that catalyzes the decarboxylative hydroxylation of salicylate into catechol in the naphthalene degradation pathway in Pseudomonas putida strain G7); Pseudomonas putida [Costa 2019]
- physiological function (salicylate hydroxylase (SALH) is a member of oxygen oxidoreductases, which catalyzes the hydroxylation and decarboxylation of salicylate to generate catechol); Pseudomonas putida [Wang 2018]
- physiological function (the salA gene, encoding salicylate 1-monooxygenase, is involved in resistance of the dermatophyte Trichophyton rubrum to terbinafine (TRB), one of the most effective antifungal drugs against dermatophytes. Resistance to TRB is mediated by multiple salA copies in Trichophyton rubrum. Salicylate 1-monooxygenase is an enzyme that participates in the naphthalene degradation pathway, converting the intermediate metabolite salicylic acid into catechol); Trichophyton rubrum [Santos 2018]

References:
[Suzuki 1969] Suzuki, K.; Takemori, S.; Katagiri, M. Mechanism of the salicylate hydroxylase reaction. IV. Fluorometric analysis of the complex formation (1969), Biochim. Biophys. Acta, 191, 77-85.
[Takemori 1969] Takemori, S.; Yasuda, H.; Mihara, K.; Suzuki, K.; Katagiri, M. Mechanism of the salicylate hydroxylase reaction. II. The enzyme-substrate complex (1969), Biochim. Biophys. Acta, 191, 58-68.
[Yamamoto 1965] Yamamoto, S.; Katagiri, M.; Maeno, H.; Hayaishi, O. Salicylate hydroxylase, a monooxygenase requiring flavin adenine dinucleotide (1965), J. Biol. Chem., 240, 3408-3413.
[Kamin 1978] Kamin, H.; White-Stevens, R.H.; Presswood, R.P. Salicylate hydroxylase (1978), Methods Enzymol., 53, 527-543.
[Suzuki 1991a] Suzuki, K.; Gomi, T.; Itagaki, E. Intermediate and mechanism of hydroxylation of o-iodophenol by salicylate hydroxylase (1991), J. Biochem., 109, 791-797.
[Suzuki 1991b] Suzuki, K.; Gomi, T.; Kaidoh, T.; Itagaki, E. Hydroxylation of o-halogenophenol and o-nitrophenol by salicylate hydroxylase (1991), J. Biochem., 109, 348-353.
[Takemori 1974] Takemori, S.; Hon-Nami, K.; Kawahara, F.; Katagiri, M. Mechanism of the salicylate 1-monooxygenase reaction. VI. The monomeric nature of the enzyme (1974), Biochim. Biophys. Acta, 342, 137-144.
[Takemori 1972] Takemori, S.; Nakamura, M.; Suzuki, K.; Katagiri, M.; Nakamura, T. Mechanism of the salicylate hydroxylase reaction. V. Kinetic analyses (1972), Biochim. Biophys. Acta, 284, 382-393.
[White-Stevens 1972] White-Stevens, R.H.; Kamin, H. Studies of a flavoprotein, salicylate hydroxylase. I. Preparation, properties, and the uncoupling of oxygen reduction from hydroxylation (1972), J. Biol. Chem., 247, 2358-2370.
[Suzuki 1981] Suzuki, K.; Katagiri, M. Mechanism of salicylate hydroxylase-catalyzed decarboxylation (1981), Biochim. Biophys. Acta, 657, 530-534.
[Vervoort 1991] Vervoort, J.; Van Berkel, W.J.H.; Muller, F.; Moonen, C.T.W. NMR studies on p-hydroxybenzoate hydroxylase from Pseudomonas fluorescens and salicylate hydroxylase from Pseudomonas putida (1991), Eur. J. Biochem., 200, 731-738.
[You 1981] You, K.S.; Roe, C.R. Affinity chromatography of Pseudomonas salicylate hydroxylase (1981), Anal. Biochem., 114, 177-185.
[You 1990] You, I.S.; Murray, R.I.; Jollie, D.; Gunsalus, I.C. Purification and characterization of salicylate hydroxylase from Pseudomonas putida PpG7 (1990), Biochem. Biophys. Res. Commun., 169, 1049-1054.
[Suzuki 1990] Suzuki, K.; Ohnishi, K. Functional modification of an arginine residue on salicylate hydroxylase (1990), Biochim. Biophys. Acta, 1040, 327-336.
[Wang 1984] Wang, L.H.; Tu, S.C.; Lusk, R.C. Apoenzyme of Pseudomonas cepacia salicylate hydroxylase. Preparation, fluorescence property, and nature of flavin binding (1984), J. Biol. Chem., 259, 1136-1142.
[Suzuki 1995] Suzuki, K.; Mizuguchi, M.; Gomi, T.; Itagaki, E. Identification of a lysine residue in the NADH-binding site of salicylate hydroxylase from Pseudomonas putida S-1 (1995), J. Biochem., 117, 579-585.
[Suzuki 2000] Suzuki, K.; Asao, E.; Nakamura, Y.; Nakamura, M.; Ohnishi, K.; Fukuda, S. Overexpression of salicylate hydroxylase and the crucial role of Lys163 as its NADH binding site (2000), J. Biochem., 128, 293-299.
[Balashova 2001] Balashova, N.V.; Stolz, A.; Knackmuss, H.J.; Kosheleva, I.A.; Naumov, A.V.; Boronin, A.M. Purification and characterization of a salicylate hydroxylase involved in 1-hydroxy-2-naphthoic acid hydroxylation from the naphthalene and phenanthrene-degrading bacterial strain Pseudomonas putida BS202-P1 (2001), Biodegradation, 12, 179-188.
[Sze 1984] Sze, I.S.Y.; Dagley, S. Properties of salicylate hydroxylase and hydroxyquinol 1,2-dioxygenase purified from Trichosporon cutaneum (1984), J. Bacteriol., 159, 353-359.
[Nikodem 2003] Nikodem, P.; Hecht, V.; Schlomann, M.; Pieper, D.H. New bacterial pathway for 4- and 5-chlorosalicylate degradation via 4-chlorocatechol and maleylacetate in Pseudomonas sp. strain MT1 (2003), J. Bacteriol., 185, 6790-6800.
[Bhushan 2004] Bhushan, B.; Halasz, A.; Spain, J.C.; Hawari, J. Initial reaction(s) in biotransformation of CL-20 is catalyzed by salicylate 1-monooxygenase from Pseudomonas sp. strain ATCC 29352 (2004), Appl. Environ. Microbiol., 70, 4040-4047.
[Dodge 2005] Dodge, A.G.; Wackett, L.P. Metabolism of bismuth subsalicylate and intracellular accumulation of bismuth by Fusarium sp. strain BI (2005), Appl. Environ. Microbiol., 71, 876-882.
[Katagiri 2005] Katagiri, M. Early years of oxygenase research in Bethesda, Osaka, Urbana, and Kanazawa (2005), Biochem. Biophys. Res. Commun., 338, 285-289.
[Zhao 2005] Zhao, H.; Chen, D.; Li, Y.; Cai, B. Overexpression, purification and characterization of a new salicylate hydroxylase from naphthalene-degrading Pseudomonas sp. strain ND6 (2005), Microbiol. Res., 160, 307-313.
[Stacey 2006] Stacey, G.; McAlvin, C.B.; Kim, S.Y.; Olivares, J.; Soto, M.J. Effects of endogenous salicylic acid on nodulation in the model legumes Lotus japonicus and Medicago truncatula (2006), Plant Physiol., 141, 1473-1481.
[Camara 2007] Camara, B.; Bielecki, P.; Kaminski, F.; dos Santos, V.M.; Plumeier, I.; Nikodem, P.; Pieper, D.H. A gene cluster involved in degradation of substituted salicylates via ortho cleavage in Pseudomonas sp. strain MT1 encodes enzymes specifically adapted for transformation of 4-methylcatechol and 3-methylmuconate (2007), J. Bacteriol., 189, 1664-1674.
[Jouanneau 2007] Jouanneau, Y.; Micoud, J.; Meyer, C. Purification and characterization of a three-component salicylate 1-hydroxylase from Sphingomonas sp. strain CHY-1 (2007), Appl. Environ. Microbiol., 73, 7515-7521.
[Lanfranconi 2009] Lanfranconi, M.; Christie-Oleza, J.; Martin-Cardona, C.; Suarez-Suarez, L.; Lalucat, J.; Nogales, B.; Bosch, R. Physiological role of NahW, the additional salicylate hydroxylase found in Pseudomonas stutzeri AN10 (2009), FEMS Microbiol. Lett., 300, 265-272.
[Huang 2010] Huang, S.T.; Teng, C.J.; Lee, Y.H.; Wu, J.Y.; Wang, K.L.; Lin, C.M. Design and synthesis of a long-wavelength latent fluorogenic substrate for salicylate hydroxylase: a useful fluorimetric indicator for analyte determination by dehydrogenase-coupled biosensors (2010), Anal. Chem., 82, 7329-7334.
[Deveryshetty 2010] Deveryshetty, J.; Phale, P.S. Biodegradation of phenanthrene by Alcaligenes sp. strain PPH: partial purification and characterization of 1-hydroxy-2-naphthoic acid hydroxylase (2010), FEMS Microbiol. Lett., 311, 93-101.
[Fragniere 2011] Fragniere, C.; Serrano, M.; Abou-Mansour, E.; Metraux, J.P.; LHaridon, F. Salicylic acid and its location in response to biotic and abiotic stress (2011), FEBS Lett., 585, 1847-1852.
[Rabe 2013] Rabe, F.; Ajami-Rashidi, Z.; Doehlemann, G.; Kahmann, R.; Djamei, A. Degradation of the plant defence hormone salicylic acid by the biotrophic fungus Ustilago maydis (2013), Mol. Microbiol., 89, 179-188.
[Puntus 2015] Puntus, I.; Vlasova, E.; Sokolov, A.; Zakharchenko, N.; Funtikova, T. Properties of non-homologous salicylate hydroxylases of Pseudomonas bacteria (2015), Appl. Biochem. Microbiol., 51, 215-221 .
[Uemura 2016] Uemura, T.; Kita, A.; Watanabe, Y.; Adachi, M.; Kuroki, R.; Morimoto, Y. The catalytic mechanism of decarboxylative hydroxylation of salicylate hydroxylase revealed by crystal structure analysis at 2.5 A resolution (2016), Biochem. Biophys. Res. Commun., 469, 158-163 .
[Fang 2016] Fang, Y.; Bullock, H.; Lee, S.A.; Sekar, N.; Eiteman, M.A.; Whitman, W.B.; Ramasamy, R.P. Detection of methyl salicylate using bi-enzyme electrochemical sensor consisting salicylate hydroxylase and tyrosinase (2016), Biosens. Bioelectron., 85, 603-610 .
[Cui 2007b] Cui, Y.; Barford, J.P.; Renneberg, R. Development of an interference-free biosensor for L-glutamate using a bienzyme salicylate hydroxylase/L-glutamate dehydrogenase system (2007), Enzyme Microb. Technol., 41, 689-693 .
[Santos 2017] Santos, H.L.; Lang, E.A.S.; Segato, F.; Rossi, A.; Martinez-Rossi, N.M. Terbinafine resistance conferred by multiple copies of the salicylate 1-monooxygenase gene in Trichophyton rubrum (2017), Med. Mycol., 56, 378-381.
[Li 2017] Li, J.; Pang, Z.; Trivedi, P.; Zhou, X.; Ying, X.; Jia, H.; Wang, N. Candidatus Liberibacter asiaticus encodes a functional salicylic acid (SA) hydroxylase that degrades SA to suppress plant defenses (2017), Mol. Plant Microbe Interact., 30, 620-630 .
[Ambrose 2015] Ambrose, K.V.; Tian, Z.; Wang, Y.; Smith, J.; Zylstra, G.; Huang, B.; Belanger, F.C. Functional characterization of salicylate hydroxylase from the fungal endophyte Epichloe festucae (2015), Sci. Rep., 5, 10939 .
[Cui 2008b] Cui, Y.; Barford, J.P.; Renneberg, R. Amperometric trienzyme ATP biosensors based on the coimmobilization of salicylate hydroxylase, glucose-6-phosphate dehydrogenase, and hexokinase (2008), Sens. Actuators B Chem., 132, 1-4 .
[Lubbers 2021] Lubbers, R.J.M.; Dilokpimol, A.; Visser, J.; Hilden, K.S.; Maekelae, M.R.; de Vries, R.P. Discovery and functional analysis of a salicylic acid hydroxylase from Aspergillus niger (2021), Appl. Environ. Microbiol., 87, e02701-20 .
[Pereira 2022] Pereira, M.S.; de Araujo, S.S.; Nagem, R.A.P.; Richard, J.P.; Brandao, T.A.S. The role of remote flavin adenine dinucleotide pieces in the oxidative decarboxylation catalyzed by salicylate hydroxylase (2022), Bioorg. Chem., 119, 105561 .
[Hao 2019] Hao, G.; Naumann, T.; Vaughan, M.; McCormick, S.; Usgaard, T.; Kelly, A.; Ward, T. Characterization of a Fusarium graminearum salicylate hydroxylase (2019), Front. Microbiol., 10, 3219 .
[Costa 2019] Costa, D.M.A.; Gomez, S.V.; de Araujo, S.S.; Pereira, M.S.; Alves, R.B.; Favaro, D.C.; Hengge, A.C.; Nagem, R.A.P.; Brandao, T.A.S. Catalytic mechanism for the conversion of salicylate into catechol by the flavin-dependent monooxygenase salicylate hydroxylase (2019), Int. J. Biol. Macromol., 129, 588-600 .
[Santos 2018] Santos, H.; Lang, E.; Segato, F.; Rossi, A.; Martinez-Rossi, N. Terbinafine resistance conferred by multiple copies of the salicylate 1-monooxygenase gene in Trichophyton rubrum (2018), Med. Mycol., 56, 378-381 .
[Zhou 2021] Zhou, F.; Last, R.L.; Pichersky, E. Degradation of salicylic acid to catechol in Solanaceae by SA 1-hydroxylase (2021), Plant Physiol., 185, 876-891 .
[Wang 2018] Wang, X.; Hou, Q.; Liu, Y. Insights into the decarboxylative hydroxylation of salicylate catalyzed by the flavin-dependent monooxygenase salicylate hydroxylase (2018), Theoret. Chem. Accounts, 137, 89 .